41 reactions in ModelSEED biochemistry, ordered through shared intermediates.

1. ATP + L-Alanine + ALA-tRNAs <=> PPi + AMP + H+ + Charged-ALA-tRNAs
  alanyl-transfer ribonucleic acid synthetase, rxn19082; EC 6.1.1.7
2. ATP + L-Arginine + ARG-tRNAs <=> PPi + AMP + H+ + Charged-ARG-tRNAs
  arginine-tRNA ligase, rxn19182; EC 6.1.1.19
3. ATP + L-Asparagine + ASN-tRNAs <=> PPi + AMP + 2 H+ + Charged-ASN-tRNAs
  L-asparagine:tRNAAsn ligase (AMP-forming), rxn19209; EC 6.1.1.22
4. ATP + L-Aspartate + ASP-tRNAs <=> PPi + AMP + H+ + Charged-ASP-tRNAs
  aspartic acid translase, rxn19211; EC 6.1.1.12
5. ATP + L-Cysteine + CYS-tRNAs <=> PPi + AMP + H+ + Charged-CYS-tRNAs
  cysteinyl-transferRNA synthetase, rxn19348; EC 6.1.1.16
6. ATP + L-Glutamate + GLT-tRNAs <=> PPi + AMP + H+ + Charged-GLT-tRNAs
  glutamic acid translase, rxn19824; EC 6.1.1.17
7. ATP + L-Glutamine + GLN-tRNAs <=> PPi + AMP + H+ + Charged-GLN-tRNAs
  glutamine-tRNA ligase, rxn19832; EC 6.1.1.18
8. ATP + Glycine + GLY-tRNAs <=> PPi + AMP + H+ + Charged-GLY-tRNAs
  glycyl-transfer ribonucleate synthetase, rxn19854; EC 6.1.1.14
9. ATP + L-Histidine + HIS-tRNAs <=> PPi + AMP + 2 H+ + Charged-HIS-tRNAs
  histidyl-tRNA synthetase, rxn19894; EC 6.1.1.21
10. ATP + L-Isoleucine + ILE-tRNAs <=> PPi + AMP + H+ + Charged-ILE-tRNAs
  isoleucine-tRNA ligase, rxn19948; EC 6.1.1.5
11. ATP + L-Leucine + LEU-tRNAs <=> PPi + AMP + H+ + Charged-LEU-tRNAs
  leucine-tRNA synthetase, rxn20029; EC 6.1.1.4
12. ATP + L-Lysine + LYS-tRNAs <=> PPi + AMP + H+ + Charged-LYS-tRNAs
  lysine-tRNA synthetase, rxn20058; EC 6.1.1.6
13. ATP + L-Methionine + MET-tRNAs <=> PPi + AMP + H+ + Charged-MET-tRNAs
  methionine-tRNA ligase, rxn20194; EC 6.1.1.10
14. ATP + L-Phenylalanine + PHE-tRNAs <=> PPi + AMP + 2 H+ + Charged-PHE-tRNAs
  phenylalanyl-tRNA ligase, rxn20537; EC 6.1.1.20
15. ATP + L-Proline + PRO-tRNAs <=> PPi + AMP + 2 H+ + Charged-PRO-tRNAs
  prolyl-s-RNA synthetase, rxn20616; EC 6.1.1.15
16. ATP + L-Serine + SER-tRNAs <=> PPi + AMP + 2 H+ + Charged-SER-tRNAs
  seryl-tRNA synthetase, rxn27105; EC 6.1.1.11
17. ATP + L-Threonine + THR-tRNAs <=> PPi + AMP + 2 H+ + Charged-THR-tRNAs
  threonyl-transfer ribonucleic acid synthetase, rxn27324; EC 6.1.1.3
18. ATP + L-Tryptophan + TRP-tRNAs <=> PPi + AMP + 2 H+ + Charged-TRP-tRNAs
  TrpRS, rxn27394; EC 6.1.1.2
19. ATP + L-Tyrosine + TYR-tRNAs <=> PPi + AMP + H+ + Charged-TYR-tRNAs
  tyrosine-tRNA ligase, rxn27399; EC 6.1.1.1
20. ATP + L-Valine + VAL-tRNAs <=> PPi + AMP + H+ + Charged-VAL-tRNAs
  valine translase, rxn27438; EC 6.1.1.9
21. ATP + L-Histidine + HIS-tRNAs <=> PPi + AMP
  unnamed reaction, rxn40608; EC 6.1.1.21
22. ATP + L-Asparagine + ASN-tRNAs <=> PPi + AMP
  unnamed reaction, rxn40703; EC 6.1.1.22
23. ATP + L-Methionine + ALA-tRNAs <=> PPi + AMP + H+ + L-methionyl-tRNAfmet
  unnamed reaction, rxn41178; EC 6.1.1.10
24. ATP + L-Proline + PRO-tRNAs <=> PPi + AMP
  unnamed reaction, rxn41196; EC 6.1.1.15
25. ATP + L-Glutamine + GLN-tRNAs <=> PPi + AMP
  unnamed reaction, rxn41902; EC 6.1.1.18
26. ATP + L-Arginine + ARG-tRNAs <=> PPi + AMP
  unnamed reaction, rxn41927; EC 6.1.1.19
27. ATP + L-Tyrosine + TYR-tRNAs <=> PPi + AMP
  unnamed reaction, rxn41935; EC 6.1.1.1
28. ATP + L-Lysine + LYS-tRNAs <=> PPi + AMP
  unnamed reaction, rxn42935; EC 6.1.1.6
29. ATP + L-Serine + SER-tRNAs <=> PPi + AMP
  unnamed reaction, rxn43380; EC 6.1.1.11
30. ATP + L-Methionine + ALA-tRNAs <=> PPi + AMP + H+ + Charged-MET-tRNAs
  unnamed reaction, rxn43522
31. ATP + L-Cysteine + CYS-tRNAs <=> PPi + AMP
  unnamed reaction, rxn43736; EC 6.1.1.16
32. ATP + L-Valine + VAL-tRNAs <=> PPi + AMP
  unnamed reaction, rxn44277; EC 6.1.1.9
33. ATP + L-Threonine + THR-tRNAs <=> PPi + AMP
  unnamed reaction, rxn44292; EC 6.1.1.3
34. ATP + L-Leucine + LEU-tRNAs <=> PPi + AMP
  unnamed reaction, rxn44809; EC 6.1.1.4
35. ATP + L-Tryptophan + TRP-tRNAs <=> PPi + AMP
  unnamed reaction, rxn46484; EC 6.1.1.2
36. ATP + Glycine + GLY-tRNAs <=> PPi + AMP
  unnamed reaction, rxn46689; EC 6.1.1.14
37. ATP + L-Glutamate + GLT-tRNAs <=> PPi + AMP
  unnamed reaction, rxn47732; EC 6.1.1.17
38. ATP + L-Phenylalanine + PHE-tRNAs <=> PPi + AMP
  unnamed reaction, rxn47831; EC 6.1.1.20
39. ATP + L-Aspartate + ASP-tRNAs <=> PPi + AMP
  unnamed reaction, rxn47838; EC 6.1.1.12
40. ATP + L-Isoleucine + ILE-tRNAs <=> PPi + AMP
  unnamed reaction, rxn48235; EC 6.1.1.5
41. ATP + L-Alanine + ALA-tRNAs <=> PPi + AMP
  unnamed reaction, rxn48506; EC 6.1.1.7

Name of this MetaCyc pathway: tRNA charging
Classes: Aminoacyl-tRNA Charging; Metabolic Clusters